Organism: Yersinia pseudotuberculosis serotype IB (strain PB1/+)

Sub-pathway: S-adenosylmethioninamine from S-adenosyl-L-methionine
Step 1 of 1: S-adenosylmethionine decarboxylase proenzyme, gene speD (YPTS_0750), UniProt B2K4I1, EC 4.1.1.50
  S-adenosyl-L-methionine + H(+) = S-adenosyl 3-(methylsulfanyl)propylamine + CO2 [RHEA:15981]
  Cofactors: pyruvate
  Function: Catalyzes the decarboxylation of S-adenosylmethionine to S-adenosylmethioninamine (dcAdoMet), the propylamine donor required for the synthesis of the polyamines spermine and spermidine from the diamine putrescine.
  Evidence for the pathway: by sequence model

Pathway: S-adenosylmethioninamine biosynthesis (amine and polyamine biosynthesis) in Yersinia pseudotuberculosis serotype IB (strain PB1/+).
